Text mining of the figure suggests these Homo sapiens genes: DDX39B, DDX39A, SLC7A9, CD7, CD5, DLEU1, CD8A, CD8B, DLEU2, PRRC2A

Caption: Diagrammatic representation of the compartmentalization of the leucine amino acid biosynthetic pathway of S. cerevisiae including K. lactis α-IPMSs when transformed in S. cerevisiae. Simple and double arrows indicate reactions considered to be irreversible and reversible, respectively. Enzymes from K. lactis are shown in yellow, enzymes form S. cerevisiae are shown in bold font, metabolites are shown in capital letters, genes activated by Leu3-α-IPM are shown in capital italic letters. Enzymes involved in the pathway are as follows: Ilv2, acetohydroxy acid synthase catalytic subunit; Ilv5, acetohydroxy acid reductoisomerase; Ilv3, dihydroxy acid dehydratase; Bat1, mitochondrial branched-chain amino acid aminotransferase; Bat2, cytosolic branched-chain amino acid aminotransferase; Leu4, α-isopropylmalate synthase, Leu9, α-isopropylmalate synthase; Leu1, isopropylmalate isomerase; Leu2, β-isopropylmalate dehydrogenase, KlLeu4, α-isopropylmalate synthase, KlLeu4BIS, α-isopropylmalate synthase. PYR, pyruvate; AL, acetolactate; DHIV, dihydroxyisovalerate; KIV, ketoisovalerate; α-IPM, α-isopropylmalate; β-IPM, β-isopropylmalate; KIC-α, ketoisocaproate; aCoA, Acetyl coenzyme A.
Paper: In Kluyveromyces lactis a Pair of Paralogous Isozymes Catalyze the First Committed Step of Leucine Biosynthesis in Either the Mitochondria or the Cytosol. Beatriz Aguirre-López, et al. Front Microbiol. 2020;11:1843. PMC7418496, F1
Pathway figure: Diagrammatic representation of the compartmentalization of the leucine amino acid biosynthetic pathway of S
